Organism: Babesia bovis T2Bo
Source: Library of Apicomplexan Metabolic Pathways (LAMP)

Enzymes:
- Glucosamine-phosphate N-acetyltransferase; EC Number: 2.3.1.4; Gene id: Missing in annotation
- Dolichyl-diphosphooligosaccharide -protein glycotransferase; EC Number: 2.4.1.119; Gene id: BBOV_II000220
- UDP-GlcNAc:dolichyl-pyrophosphoryl-GlcNAc GlcNAc transferase; EC Number: 2.4.1.141; Gene id: BBOV_II005640
- Glutamine-fructose-6-phosphate transaminase; EC Number: 2.6.1.16; Gene id: BBOV_IV000250
- UDP-N-acetylglucosamine diphosphorylase; EC Number: 2.7.7.23; Gene id: BBOV_I003580
- UDP-N-acetylglucosamine diphosphorylase; EC Number: 2.7.7.23; Gene id: BBOV_IV004090
- UDP-N-acetylglucosamine-dolichyl-phosphate N-acetylglucosaminephospho transferase; EC Number: 2.7.8.15; Gene id: BBOV_IV000950
- Phosphoacetylglucosamine mutase; EC Number: 5.4.2.3; Gene id: BBOV_III000660

This is the pathway Aminosugars metabolism

The metabolic pathway of aminosugars metabolism in Piroplasma species is same as the pathway in Toxoplasma gondii. Babesia bovis possesses gene orthologs for all the enzymes present in T. gondii. The enzyme 2.3.1.4 missing in Plasmodium falciparum and T. gondii is also missing in B. bovis. This pathway is important for the post-translational modification, N-linked glycosylation of proteins. N-linked glycosylation is the attachment of oligosaccharide chains to Asn in the tripeptide sequence Asn-X-Ser/Thr (X - any amino acid except Pro) of proteins and this facilitates the correct folding of some proteins.

Sources and fates of metabolites:
- substrate D-Fructose-6P, from Glycolysis
- substrate L-glutamine, from Host
- product L-glutamate, used in Glutamate metabolism
- substrate UTP, from Pyrimidine metabolism
- substrate Dolichyl phosphate, from Dolichol metabolism
- product Dolichyl pyrophosphate, used in ?
